Relations of Homo sapiens H3-3A-DT in Comparative Toxicogenomics Database, through Pathway Commons

H3-3A-DT is affected by lead(0) [PMID 37386098].